The NLRP3 inflammasome (Human)
GO-CAM causal activity model. Organism: Homo sapiens.
Gene products: CASP1, GSDMD, IL18, IL1B, NEK7, NLRP3, PYCARD

Steps, upstream to downstream:
1. molecular function activator activity, enabled by NEK7 [PMID 31189953]
   happens during: mitotic interphase [PMID 31189953]
   input: NLRP3 [PMID 31189953]
   occurs in: microtubule organizing center [PMID 17586473]
   part of: positive regulation of NLRP3 inflammasome complex assembly [PMID 31189953]
   directly positively regulates (+) step 3 (NLRP3 signaling adaptor activity) [PMID 31189953]

2. molecular sensor activity, enabled by NLRP3 [PMID 16407889, PMID 18604214]
   occurs in: cytosol [PMID 11786556]
   part of: NLRP3 inflammasome complex assembly [PMID 35114687, PMID 35254907]
   directly positively regulates (+) step 3 (NLRP3 signaling adaptor activity) [PMID 16407889, PMID 18604214]

3. signaling adaptor activity, enabled by NLRP3 [PMID 35114687, PMID 35254907]
   input: NLRP3 [PMID 35114687, PMID 35254907]
   occurs in: microtubule organizing center [PMID 28656979]
   part of: NLRP3 inflammasome complex assembly [PMID 35114687, PMID 35254907]
   directly positively regulates (+) step 4 (NLRP3 phosphatidylinositol-4-phosphate binding) [PMID 35114687, PMID 35254907]

4. phosphatidylinositol-4-phosphate binding, enabled by NLRP3 [PMID 30487600]
   occurs in: membrane [PMID 30487600]
   part of: NLRP3 inflammasome complex assembly [PMID 30487600]
   directly positively regulates (+) step 5 (NLRP3 signaling adaptor activity) [PMID 30487600]

5. signaling adaptor activity, enabled by NLRP3 [PMID 35114687, PMID 35254907]
   input: PYCARD [PMID 21880711, PMID 27432880]
   occurs in: membrane [PMID 30487600]
   part of: NLRP3 inflammasome complex assembly [PMID 35114687, PMID 35254907]
   directly positively regulates (+) step 6 (NLRP3 cysteine-type endopeptidase activator activity) [PMID 35114687, PMID 35254907]

6. cysteine-type endopeptidase activator activity, enabled by NLRP3 [PMID 31189953]
   input: CASP1 [PMID 31189953]
   occurs in: membrane [PMID 30487600]
   part of: protein maturation (part of NLRP3 inflammasome complex assembly) [PMID 31189953]
   directly positively regulates (+) step 9 (CASP1 cysteine-type endopeptidase activity) [PMID 31189953]; step 8 (CASP1 cysteine-type endopeptidase activity) [PMID 31189953]; step 7 (CASP1 cysteine-type endopeptidase activity) [PMID 31189953]

7. cysteine-type endopeptidase activity, enabled by CASP1 [PMID 15326478]
   input: IL18 [PMID 15326478]
   occurs in: cytosol [PMID 20197547]
   part of: protein maturation (part of positive regulation of interleukin-18 production (part of positive regulation of inflammatory response)) [PMID 15326478]

8. cysteine-type endopeptidase activity, enabled by CASP1 [PMID 1574116]
   input: IL1B [PMID 15192144]
   occurs in: cytosol [PMID 20197547]
   part of: protein maturation (part of positive regulation of interleukin-1 beta production (part of positive regulation of inflammatory response)) [PMID 15326478]

9. cysteine-type endopeptidase activity, enabled by CASP1 [PMID 32109412]
   input: GSDMD [PMID 32109412]
   occurs in: cytosol [PMID 20197547]
   part of: protein maturation (part of positive regulation of inflammatory response) [PMID 32109412]
   directly positively regulates (+) step 11 (GSDMD phosphatidylinositol-4,5-bisphosphate binding) [PMID 32109412]; step 10 (GSDMD phosphatidylinositol-4-phosphate binding) [PMID 32109412]

10. phosphatidylinositol-4-phosphate binding, enabled by GSDMD [PMID 36227980]
   occurs in: plasma membrane [PMID 36227980]
   part of: pyroptotic inflammatory response [PMID 36227980]
   directly positively regulates (+) step 12 (GSDMD wide pore channel activity) [PMID 36227980]

11. phosphatidylinositol-4,5-bisphosphate binding, enabled by GSDMD [PMID 36227980]
   occurs in: plasma membrane [PMID 36227980]
   part of: pyroptotic inflammatory response [PMID 36227980]
   directly positively regulates (+) step 12 (GSDMD wide pore channel activity) [PMID 36227980]

12. wide pore channel activity, enabled by GSDMD [PMID 33883744]
   input: IL18 [PMID 33883744]; IL1B [PMID 33883744]
   occurs in: plasma membrane [PMID 33883744]
   part of: protein secretion (part of positive regulation of inflammatory response (part of pyroptotic inflammatory response)) [PMID 33883744]
   directly positively regulates (+) step 14 (IL18 cytokine activity) [PMID 33883744]; step 13 (IL1B cytokine activity) [PMID 33883744]

13. cytokine activity, enabled by IL1B [PMID 1919436]
   occurs in: extracellular region [PMID 33883744]
   part of: interleukin-1-mediated signaling pathway [PMID 1919436]

14. cytokine activity, enabled by IL18 [PMID 14528293]
   occurs in: extracellular region [PMID 33883744]
   part of: interleukin-18-mediated signaling pathway [PMID 14528293]